nipblb (ZFIN:ZDB-GENE-030131-6070)
Organism: Danio rerio
Type: Gene Ontology causal activity model

Annotated activities:
- nipblb has chromatin loop anchoring activity [PMID 25255084]
- nipblb acts causally upstream of or within central nervous system development [PMID 24136230]
- nipblb acts causally upstream of or within heart development [PMID 22039349]
- nipblb acts causally upstream of or within heart jogging [PMID 22039349]
- nipblb acts causally upstream of or within embryonic viscerocranium morphogenesis [PMID 25378554]
- nipblb acts causally upstream of or within regulation of canonical Wnt signaling pathway [PMID 24136230]
- nipblb acts causally upstream of or within neuron cellular homeostasis [PMID 26206533]
- nipblb acts causally upstream of or within digestive tract development [PMID 22039349]
- nipblb acts causally upstream of or within embryonic pectoral fin morphogenesis [PMID 25255084]
- nipblb acts causally upstream of or within developmental growth [PMID 26206533]